Calcitriol (part 7 of 9)
Homo sapiens, Comparative Toxicogenomics Database, MeSH D002117

- [Testosterone co-treated with Calcitriol] results in increased expression of POTEH mRNA (PMID 21592394)
- [Testosterone co-treated with Calcitriol] results in increased expression of POTEM mRNA (PMID 21592394)
- [Testosterone co-treated with Calcitriol] results in decreased expression of POU2AF3 mRNA (PMID 21592394)
- [Calcitriol co-treated with GW 501516] results in increased expression of PPARA mRNA (PMID 19667161)
- Calcitriol promotes the reaction [alpha-Linolenic Acid results in increased expression of PPARA mRNA] (PMID 19667161)
- Calcitriol promotes the reaction [Bezafibrate results in increased expression of PPARA mRNA] (PMID 19667161)
- Calcitriol promotes the reaction [Docosahexaenoic Acids results in increased expression of PPARA mRNA] (PMID 19667161)
- Calcitriol promotes the reaction [pirinixic acid results in increased expression of PPARA mRNA] (PMID 19667161)
- [Testosterone co-treated with Calcitriol] results in increased expression of PPARA mRNA (PMID 21592394)
- [Calcitriol co-treated with GW 501516] results in increased expression of PPARD mRNA (PMID 19667161)
- [Calcitriol co-treated with pirinixic acid] results in increased expression of PPARD mRNA (PMID 19667161)
- Calcitriol promotes the reaction [Bezafibrate results in increased expression of PPARD mRNA] (PMID 19667161)
- Calcitriol promotes the reaction [Docosahexaenoic Acids results in increased expression of PPARD mRNA] (PMID 19667161)
- Calcitriol results in increased expression of [alpha-Linolenic Acid results in increased expression of PPARD mRNA] (PMID 19667161)
- [Calcitriol binds to and results in increased activity of VDR protein] promotes the reaction [VDR protein binds to PPARGC1A protein] (PMID 19106115)
- Calcitriol inhibits the reaction [bisphenol A results in decreased expression of PPARGC1A protein] (PMID 38421590)
- Calcitriol promotes the reaction [VDR protein binds to PPARGC1A protein] (PMID 20371703)
- [Testosterone co-treated with Calcitriol] results in increased expression of PPFIBP2 mRNA (PMID 21592394)
- [Testosterone co-treated with Calcitriol] results in increased expression of PPIC mRNA (PMID 21592394)
- [Testosterone co-treated with Calcitriol] results in decreased expression of PPIH mRNA (PMID 21592394)
- [Testosterone co-treated with Calcitriol] results in increased expression of PPL mRNA (PMID 21592394)
- [Testosterone co-treated with Calcitriol] results in increased expression of PPP1CB mRNA (PMID 21592394)
- [Testosterone co-treated with Calcitriol] results in decreased expression of PPP1R14C mRNA (PMID 21592394)
- [Testosterone co-treated with Calcitriol] results in decreased expression of PPP2R3B mRNA (PMID 21592394)
- [Testosterone co-treated with Calcitriol] results in increased expression of PPP2R5B mRNA (PMID 21592394)
- [Testosterone co-treated with Calcitriol] results in decreased expression of PRC1 mRNA (PMID 21592394)
- [Testosterone co-treated with Calcitriol] results in decreased expression of PRIM1 mRNA (PMID 21592394)
- [Testosterone co-treated with Calcitriol] results in increased expression of PRIMA1 mRNA (PMID 21592394)
- [Testosterone co-treated with Calcitriol] results in decreased expression of PRIMPOL mRNA (PMID 21592394)
- [Testosterone co-treated with Calcitriol] results in decreased expression of PRKD1 mRNA (PMID 21592394)
- [Testosterone co-treated with Calcitriol] results in increased expression of PRODH mRNA (PMID 21592394)
- [Testosterone co-treated with Calcitriol] results in increased expression of PROSER2 mRNA (PMID 21592394)
- [Testosterone co-treated with Calcitriol] results in decreased expression of PRPF38A mRNA (PMID 21592394)
- [Testosterone co-treated with Calcitriol] results in decreased expression of PRR11 mRNA (PMID 21592394)
- [Testosterone co-treated with Calcitriol] results in decreased expression of PRR16 mRNA (PMID 21592394)
- [Testosterone co-treated with Calcitriol] results in decreased expression of PRR3 mRNA (PMID 21592394)
- [Testosterone co-treated with Calcitriol] results in increased expression of PRSS22 mRNA (PMID 21592394)
- [Testosterone co-treated with Calcitriol] results in increased expression of PRSS23 mRNA (PMID 21592394)
- [Testosterone co-treated with Calcitriol] results in increased expression of PSMB10 mRNA (PMID 21592394)
- [Testosterone co-treated with Calcitriol] results in decreased expression of PSMC3IP mRNA (PMID 21592394)
- [Testosterone co-treated with Calcitriol] results in decreased expression of PSRC1 mRNA (PMID 21592394)
- [Calcitriol co-treated with Calcium] results in decreased expression of PTH protein (PMID 80633)
- PTH protein affects the chemical synthesis of Calcitriol (PMID 15891005)
- Alitretinoin promotes the reaction [Calcitriol results in decreased expression of PTHLH mRNA] (PMID 16243370)
- Calcitriol results in decreased expression of and results in decreased stability of PTHLH mRNA (PMID 21664243)
- VDR mutant form inhibits the reaction [Calcitriol results in decreased expression of PTHLH mRNA] (PMID 21664243)
- [Testosterone co-treated with Calcitriol] results in increased expression of PTPN21 mRNA (PMID 21592394)
- [Testosterone co-treated with Calcitriol] results in increased expression of PTPRM mRNA (PMID 21592394)
- [Testosterone co-treated with Calcitriol] results in increased expression of PTPRN2 mRNA (PMID 21592394)
- [Testosterone co-treated with Calcitriol] results in decreased expression of PTTG1 mRNA (PMID 21592394)
- [Testosterone co-treated with Calcitriol] results in decreased expression of PTTG2 mRNA (PMID 21592394)
- [Testosterone co-treated with Calcitriol] results in increased expression of QSOX1 mRNA (PMID 21592394)
- [Testosterone co-treated with Calcitriol] results in increased expression of RAB11FIP1 mRNA (PMID 21592394)
- [Testosterone co-treated with Calcitriol] results in decreased expression of RAB23 mRNA (PMID 21592394)
- [Testosterone co-treated with Calcitriol] results in increased expression of RAB4B mRNA (PMID 21592394)
- [Testosterone co-treated with Calcitriol] results in decreased expression of RACGAP1 mRNA (PMID 21592394)
- [Testosterone co-treated with Calcitriol] results in decreased expression of RAD18 mRNA (PMID 21592394)
- [Testosterone co-treated with Calcitriol] results in decreased expression of RAD51 mRNA (PMID 21592394)
- [Testosterone co-treated with Calcitriol] results in decreased expression of RAD51AP1 mRNA (PMID 21592394)
- [Testosterone co-treated with Calcitriol] results in decreased expression of RAD51C mRNA (PMID 21592394)
- [Testosterone co-treated with Calcitriol] results in decreased expression of RAD54L mRNA (PMID 21592394)
- [Testosterone co-treated with Calcitriol] results in decreased expression of RAI14 mRNA (PMID 21592394)
- [Testosterone co-treated with Calcitriol] results in increased expression of RAI2 mRNA (PMID 21592394)
- [Testosterone co-treated with Calcitriol] results in increased expression of RALGAPA2 mRNA (PMID 21592394)
- [Testosterone co-treated with Calcitriol] results in increased expression of RAMP1 mRNA (PMID 21592394)
- [Testosterone co-treated with Calcitriol] results in increased expression of RAPH1 mRNA (PMID 21592394)
- [Testosterone co-treated with Calcitriol] results in increased expression of RASD1 mRNA (PMID 21592394)
- [Testosterone co-treated with Calcitriol] results in decreased expression of RASL11A mRNA (PMID 21592394)
- [Testosterone co-treated with Calcitriol] results in decreased expression of RASL11B mRNA (PMID 21592394)
- 2-(2-amino-3-methoxyphenyl)-4H-1-benzopyran-4-one inhibits the reaction [Calcitriol results in increased expression of RB1 mRNA] (PMID 14729647)
- 2-(2-amino-3-methoxyphenyl)-4H-1-benzopyran-4-one inhibits the reaction [Calcitriol results in increased expression of RB1 protein] (PMID 14729647)
- 4-(4-fluorophenyl)-2-(4-hydroxyphenyl)-5-(4-pyridyl)imidazole promotes the reaction [Calcitriol results in increased expression of RB1 mRNA] (PMID 14729647)
- 4-(4-fluorophenyl)-2-(4-hydroxyphenyl)-5-(4-pyridyl)imidazole promotes the reaction [Calcitriol results in increased expression of RB1 protein] (PMID 14729647)
- pyrazolanthrone inhibits the reaction [Calcitriol results in increased expression of RB1 mRNA] (PMID 14729647)
- pyrazolanthrone inhibits the reaction [Calcitriol results in increased expression of RB1 protein] (PMID 14729647)
- ZK159222 inhibits the reaction [Calcitriol results in increased expression of RB1 protein] (PMID 14729647)
- [Testosterone co-treated with Calcitriol] results in decreased expression of RBBP8 mRNA (PMID 21592394)
- [Testosterone co-treated with Calcitriol] results in decreased expression of RBL1 mRNA (PMID 21592394)
- [Testosterone co-treated with Calcitriol] results in decreased expression of RBMXL1 mRNA (PMID 21592394)
- [Testosterone co-treated with Calcitriol] results in increased expression of RCAN1 mRNA (PMID 21592394)
- [Testosterone co-treated with Calcitriol] results in decreased expression of RCCD1 mRNA (PMID 21592394)
- [Testosterone co-treated with Calcitriol] results in decreased expression of RDM1 mRNA (PMID 21592394)
- [Testosterone co-treated with Calcitriol] results in decreased expression of RECQL4 mRNA (PMID 21592394)
- Calcitriol inhibits the reaction [Lipopolysaccharides results in increased activity of RELA protein] (PMID 22615136)
- RELA protein promotes the reaction [Calcitriol results in increased activity of VDR protein] (PMID 20206692)
- [Testosterone co-treated with Calcitriol] results in increased expression of RELB mRNA (PMID 21592394)
- [Testosterone co-treated with Calcitriol] results in decreased expression of RFC2 mRNA (PMID 21592394)
- [Testosterone co-treated with Calcitriol] results in decreased expression of RFC3 mRNA (PMID 21592394)
- [Testosterone co-treated with Calcitriol] results in decreased expression of RFC4 mRNA (PMID 21592394)
- [Testosterone co-treated with Calcitriol] results in decreased expression of RFLNB mRNA (PMID 21592394)
- [Testosterone co-treated with Calcitriol] results in increased expression of RFPL1 mRNA (PMID 21592394)
- [Testosterone co-treated with Calcitriol] results in decreased expression of RFWD3 mRNA (PMID 21592394)
- [Testosterone co-treated with Calcitriol] results in increased expression of RGMB mRNA (PMID 21592394)
- [Testosterone co-treated with Calcitriol] results in increased expression of RGS11 mRNA (PMID 21592394)
- [Testosterone co-treated with Calcitriol] results in increased expression of RGS17 mRNA (PMID 21592394)
- [Testosterone co-treated with Calcitriol] results in decreased expression of RGS3 mRNA (PMID 21592394)
- [Testosterone co-treated with Calcitriol] results in increased expression of RIN2 mRNA (PMID 21592394)
- [Testosterone co-treated with Calcitriol] results in increased expression of RIN3 mRNA (PMID 21592394)
- [Testosterone co-treated with Calcitriol] results in increased expression of RIPK4 mRNA (PMID 21592394)
- [Testosterone co-treated with Calcitriol] results in decreased expression of RLN1 mRNA (PMID 21592394)
- [Testosterone co-treated with Calcitriol] results in decreased expression of RLN2 mRNA (PMID 21592394)
- [Testosterone co-treated with Calcitriol] results in decreased expression of RMI1 mRNA (PMID 21592394)
- [Testosterone co-treated with Calcitriol] results in decreased expression of RMI2 mRNA (PMID 21592394)
- [Testosterone co-treated with Calcitriol] results in decreased expression of RNASEH2A mRNA (PMID 21592394)
- [Testosterone co-treated with Calcitriol] results in decreased expression of RNASEH2B mRNA (PMID 21592394)
- [Testosterone co-treated with Calcitriol] results in increased expression of RNASEL mRNA (PMID 21592394)
- [Testosterone co-treated with Calcitriol] results in increased expression of RNF103 mRNA (PMID 21592394)
- [Testosterone co-treated with Calcitriol] results in decreased expression of RNF138 mRNA (PMID 21592394)
- [Testosterone co-treated with Calcitriol] results in increased expression of RNF19A mRNA (PMID 21592394)
- [Testosterone co-treated with Calcitriol] results in decreased expression of RNLS mRNA (PMID 21592394)
- [Testosterone co-treated with Calcitriol] results in increased expression of ROM1 mRNA (PMID 21592394)
- [Testosterone co-treated with Calcitriol] results in decreased expression of RPA2 mRNA (PMID 21592394)
- [Testosterone co-treated with Calcitriol] results in decreased expression of RPIA mRNA (PMID 21592394)
- [Testosterone co-treated with Calcitriol] results in decreased expression of RPL10P8 mRNA (PMID 21592394)
- [Testosterone co-treated with Calcitriol] results in decreased expression of RPS19 mRNA (PMID 21592394)
- [Testosterone co-treated with Calcitriol] results in increased expression of RPS6KA1 mRNA (PMID 21592394)
- [Testosterone co-treated with Calcitriol] results in increased expression of RPS6KA3 mRNA (PMID 21592394)
- [Testosterone co-treated with Calcitriol] results in increased expression of RRAS mRNA (PMID 21592394)
- [Testosterone co-treated with Calcitriol] results in decreased expression of RRM2 mRNA (PMID 21592394)
- [Testosterone co-treated with Calcitriol] results in decreased expression of RTKN2 mRNA (PMID 21592394)
- [Testosterone co-treated with Calcitriol] results in increased expression of RTN2 mRNA (PMID 21592394)
- [Testosterone co-treated with Calcitriol] results in decreased expression of RTTN mRNA (PMID 21592394)
- [Testosterone co-treated with Calcitriol] results in increased expression of RUNX1 mRNA (PMID 21592394)
- Calcitriol promotes the reaction [VDR protein binds to RUNX2 enhancer] (PMID 17293108)
- [Alitretinoin co-treated with Calcitriol] results in increased stability of [RXRA protein binds to VDR protein] (PMID 16204233)
- [Calcitriol binds to VDR protein] promotes the reaction [VDR protein binds to RXRA protein] (PMID 21917910)
- Calcitriol promotes the reaction [RXRA protein binds to and results in increased activity of VDRALPHA protein] (PMID 25279795)
- Calcitriol promotes the reaction [RXRA protein binds to and results in increased activity of VDRA protein] (PMID 25279795)
- Calcitriol promotes the reaction [RXRA protein binds to and results in increased activity of VDRB protein] (PMID 25279795)
- Calcitriol promotes the reaction [RXRA protein binds to and results in increased activity of VDR protein] (PMID 25279795)
- Calcitriol promotes the reaction [RXRA protein mutant form binds to VDRALPHA protein] (PMID 25279795)
- Calcitriol promotes the reaction [RXRA protein mutant form binds to VDRA protein] (PMID 25279795)
- Calcitriol promotes the reaction [RXRA protein mutant form binds to VDRB protein] (PMID 25279795)
- Calcitriol promotes the reaction [salvin results in increased expression of RXRA protein] (PMID 11504768)
- Calcitriol promotes the reaction [VDR protein binds to RXRA protein] (PMID 15578590, 20153625, 21917910)
- Calcitriol promotes the reaction [[VDR protein binds to RXRA protein] which binds to SLC30A10 promoter] (PMID 27107558)
- Calcitriol results in increased activity of [VDR protein co-treated with RXRA protein] (PMID 19106115, 20371703)
- RXRA protein affects the susceptibility to Calcitriol (PMID 25279795)
- [Testosterone co-treated with Calcitriol] results in increased expression of S100A10 mRNA (PMID 21592394)
- perfluorooctanoic acid inhibits the reaction [Calcitriol results in increased expression of S100G mRNA] (PMID 33033332)
- [Testosterone co-treated with Calcitriol] results in increased expression of S100P mRNA (PMID 21592394)
- [Testosterone co-treated with Calcitriol] results in increased expression of SAA1 mRNA (PMID 21592394)
- [Testosterone co-treated with Calcitriol] results in increased expression of SAA2 mRNA (PMID 21592394)
- [Testosterone co-treated with Calcitriol] results in decreased expression of SAMD13 mRNA (PMID 21592394)
- [Testosterone co-treated with Calcitriol] results in increased expression of SAMD9 mRNA (PMID 21592394)
- [Testosterone co-treated with Calcitriol] results in decreased expression of SASS6 mRNA (PMID 21592394)
- [Testosterone co-treated with Calcitriol] results in decreased expression of SCARA3 mRNA (PMID 21592394)
- [Testosterone co-treated with Calcitriol] results in decreased expression of SCLT1 mRNA (PMID 21592394)
- [Testosterone co-treated with Calcitriol] results in decreased expression of SCML2 mRNA (PMID 21592394)
- [Testosterone co-treated with Calcitriol] results in increased expression of SCN1B mRNA (PMID 21592394)
- [Testosterone co-treated with Calcitriol] results in increased expression of SCUBE2 mRNA (PMID 21592394)
- [Testosterone co-treated with Calcitriol] results in increased expression of SDCBP2 mRNA (PMID 21592394)
- [Testosterone co-treated with Calcitriol] results in increased expression of SDK1 mRNA (PMID 21592394)
- [Testosterone co-treated with Calcitriol] results in increased expression of SEC14L1 mRNA (PMID 21592394)
- [Testosterone co-treated with Calcitriol] results in increased expression of SEC14L2 mRNA (PMID 21592394)
- [Testosterone co-treated with Calcitriol] results in increased expression of SECTM1 mRNA (PMID 21592394)
- Ketoconazole promotes the reaction [Calcitriol results in increased expression of SEMA3B mRNA] (PMID 12040012)
- Mifepristone inhibits the reaction [Calcitriol results in increased expression of SEMA3B protein] (PMID 21933904)
- SEMA3B protein results in increased susceptibility to Calcitriol (PMID 21933904)
- Telmisartan inhibits the reaction [Calcitriol results in increased expression of SEMA3B protein] (PMID 21933904)
- Mifepristone inhibits the reaction [Calcitriol results in increased expression of SEMA3F protein] (PMID 21933904)
- SEMA3F protein results in increased susceptibility to Calcitriol (PMID 21933904)
- Telmisartan inhibits the reaction [Calcitriol results in increased expression of SEMA3F protein] (PMID 21933904)
- [Testosterone co-treated with Calcitriol] results in increased expression of SERHL mRNA (PMID 21592394)
- [Testosterone co-treated with Calcitriol] results in increased expression of SERINC2 mRNA (PMID 21592394)
- [Testosterone co-treated with Calcitriol] results in increased expression of SERPINA3 mRNA (PMID 21592394)
- Ketoconazole promotes the reaction [Calcitriol results in increased expression of SERPINB1 mRNA] (PMID 26485663)
- Ketoconazole promotes the reaction [Calcitriol results in decreased expression of SERPINB3 mRNA] (PMID 12040012)
- [Testosterone co-treated with Calcitriol] results in increased expression of SERPINB8 mRNA (PMID 21592394)
- [Benzo(a)pyrene co-treated with Calcitriol] results in increased expression of SERPINE1 mRNA (PMID 29524502)
- [Benzo(a)pyrene co-treated with Calcitriol] results in increased expression of SERPINE1 protein (PMID 29524502)
- [Testosterone co-treated with Calcitriol] results in decreased expression of SERPINI1 mRNA (PMID 21592394)
- [Testosterone co-treated with Calcitriol] results in decreased expression of SESN1 mRNA (PMID 21592394)
- [Testosterone co-treated with Calcitriol] results in decreased expression of SGO1 mRNA (PMID 21592394)
- [Testosterone co-treated with Calcitriol] results in decreased expression of SGO2 mRNA (PMID 21592394)
- [Testosterone co-treated with Calcitriol] results in increased expression of SH2D4A mRNA (PMID 21592394)
- [Testosterone co-treated with Calcitriol] results in increased expression of SH3BGRL mRNA (PMID 21592394)
- [Testosterone co-treated with Calcitriol] results in increased expression of SH3D21 mRNA (PMID 21592394)
- [Testosterone co-treated with Calcitriol] results in increased expression of SH3GLB1 mRNA (PMID 21592394)
- [Testosterone co-treated with Calcitriol] results in increased expression of SH3TC1 mRNA (PMID 21592394)
- [Testosterone co-treated with Calcitriol] results in increased expression of SH3YL1 mRNA (PMID 21592394)
- [Testosterone co-treated with Calcitriol] results in increased expression of SHC2 mRNA (PMID 21592394)
- [Testosterone co-treated with Calcitriol] results in decreased expression of SHCBP1 mRNA (PMID 21592394)
- [Testosterone co-treated with Calcitriol] results in increased expression of SHISA4 mRNA (PMID 21592394)
- [Testosterone co-treated with Calcitriol] results in increased expression of SHROOM2 mRNA (PMID 21592394)
- [Testosterone co-treated with Calcitriol] results in decreased expression of SI mRNA (PMID 21592394)
- [Testosterone co-treated with Calcitriol] results in increased expression of SIPA1L2 mRNA (PMID 21592394)
- [Testosterone co-treated with Calcitriol] results in decreased expression of SIVA1 mRNA (PMID 21592394)
- [Testosterone co-treated with Calcitriol] results in decreased expression of SKA1 mRNA (PMID 21592394)
- [Testosterone co-treated with Calcitriol] results in decreased expression of SKA2 mRNA (PMID 21592394)
- [Testosterone co-treated with Calcitriol] results in decreased expression of SKA3 mRNA (PMID 21592394)
- [Testosterone co-treated with Calcitriol] results in decreased expression of SKP2 mRNA (PMID 21592394)
- [Testosterone co-treated with Calcitriol] results in increased expression of SLA2 mRNA (PMID 21592394)
- [Testosterone co-treated with Calcitriol] results in increased expression of SLC10A7 mRNA (PMID 21592394)
- [Testosterone co-treated with Calcitriol] results in increased expression of SLC15A2 mRNA (PMID 21592394)
- [Testosterone co-treated with Calcitriol] results in decreased expression of SLC16A14 mRNA (PMID 21592394)
- [Testosterone co-treated with Calcitriol] results in increased expression of SLC16A5 mRNA (PMID 21592394)
- [Testosterone co-treated with Calcitriol] results in increased expression of SLC17A5 mRNA (PMID 21592394)
- Calcitriol inhibits the reaction [VDR protein results in increased expression of SLC18A2 mRNA] (PMID 27450565)
- [Testosterone co-treated with Calcitriol] results in decreased expression of SLC18B1 mRNA (PMID 21592394)
- [Testosterone co-treated with Calcitriol] results in decreased expression of SLC25A19 mRNA (PMID 21592394)
- [Testosterone co-treated with Calcitriol] results in increased expression of SLC25A20 mRNA (PMID 21592394)
- [Testosterone co-treated with Calcitriol] results in increased expression of SLC25A4 mRNA (PMID 21592394)
- [Testosterone co-treated with Calcitriol] results in increased expression of SLC26A3 mRNA (PMID 21592394)
- [Testosterone co-treated with Calcitriol] results in increased expression of SLC27A1 mRNA (PMID 21592394)
- [Testosterone co-treated with Calcitriol] results in decreased expression of SLC29A1 mRNA (PMID 21592394)
- [Testosterone co-treated with Calcitriol] results in increased expression of SLC2A14 mRNA (PMID 21592394)
- [Testosterone co-treated with Calcitriol] results in increased expression of SLC2A3 mRNA (PMID 21592394)
- [Testosterone co-treated with Calcitriol] results in increased expression of SLC2A4 mRNA (PMID 21592394)
- [Calcitriol results in increased activity of VDR protein] which results in increased expression of SLC30A10 mRNA (PMID 27107558)
- [Testosterone co-treated with Calcitriol] results in increased expression of SLC31A2 mRNA (PMID 21592394)
- [Testosterone co-treated with Calcitriol] results in increased expression of SLC39A11 mRNA (PMID 21592394)
- [Testosterone co-treated with Calcitriol] results in increased expression of SLC41A1 mRNA (PMID 21592394)
- [Testosterone co-treated with Calcitriol] results in increased expression of SLC41A2 mRNA (PMID 21592394)
- [Testosterone co-treated with Calcitriol] results in increased expression of SLC43A1 mRNA (PMID 21592394)
- [Testosterone co-treated with Calcitriol] results in decreased expression of SLC44A1 mRNA (PMID 21592394)
- [Testosterone co-treated with Calcitriol] results in increased expression of SLC44A4 mRNA (PMID 21592394)
- [Testosterone co-treated with Calcitriol] results in increased expression of SLC45A2 mRNA (PMID 21592394)
- [Testosterone co-treated with Calcitriol] results in increased expression of SLC4A11 mRNA (PMID 21592394)
- [Calcitriol co-treated with Chenodeoxycholic Acid] results in decreased expression of SLC51A mRNA (PMID 19562681)
- [Calcitriol co-treated with Chenodeoxycholic Acid] results in decreased expression of SLC51B mRNA (PMID 19562681)
- [Testosterone co-treated with Calcitriol] results in increased expression of SLC66A1 mRNA (PMID 21592394)
- [Testosterone co-treated with Calcitriol] results in increased expression of SLC67A1 mRNA (PMID 21592394)
- [Testosterone co-treated with Calcitriol] results in increased expression of SLC6A3 mRNA (PMID 21592394)
- [Testosterone co-treated with Calcitriol] results in decreased expression of SLC7A2 mRNA (PMID 21592394)
- [Testosterone co-treated with Calcitriol] results in increased expression of SLC9D1 mRNA (PMID 21592394)
- [Testosterone co-treated with Calcitriol] results in decreased expression of SLITRK3 mRNA (PMID 21592394)
- [Testosterone co-treated with Calcitriol] results in decreased expression of SMAGP mRNA (PMID 21592394)
- [Testosterone co-treated with Calcitriol] results in decreased expression of SMC2 mRNA (PMID 21592394)
- [Testosterone co-treated with Calcitriol] results in decreased expression of SMC4 mRNA (PMID 21592394)
- [Testosterone co-treated with Calcitriol] results in increased expression of SMIM14 mRNA (PMID 21592394)
- [Testosterone co-treated with Calcitriol] results in increased expression of SMOX mRNA (PMID 21592394)
- [Testosterone co-treated with Calcitriol] results in increased expression of SNAI2 mRNA (PMID 21592394)
- [Testosterone co-treated with Calcitriol] results in increased expression of SNAI3 mRNA (PMID 21592394)
- [Testosterone co-treated with Calcitriol] results in increased expression of SNAPC1 mRNA (PMID 21592394)
- [Testosterone co-treated with Calcitriol] results in increased expression of SNCG mRNA (PMID 21592394)
- [Testosterone co-treated with Calcitriol] results in decreased expression of SNHG12 mRNA (PMID 21592394)
- [Testosterone co-treated with Calcitriol] results in increased expression of SNX25 mRNA (PMID 21592394)
- [Testosterone co-treated with Calcitriol] results in increased expression of SNX33 mRNA (PMID 21592394)
- [Testosterone co-treated with Calcitriol] results in increased expression of SOCS2 mRNA (PMID 21592394)
- Calcitriol inhibits the reaction [bisphenol A results in decreased expression of SOD1 mRNA] (PMID 38421590)
- [salinomycin co-treated with Calcitriol] results in decreased expression of SOD1 mRNA (PMID 35914560)
- [Testosterone co-treated with Calcitriol] results in increased expression of SOX9 mRNA (PMID 21592394)
- [Testosterone co-treated with Calcitriol] results in increased expression of SP140L mRNA (PMID 21592394)
- [Testosterone co-treated with Calcitriol] results in decreased expression of SP4 mRNA (PMID 21592394)
- [Testosterone co-treated with Calcitriol] results in increased expression of SPAG1 mRNA (PMID 21592394)
- [Testosterone co-treated with Calcitriol] results in decreased expression of SPAG5 mRNA (PMID 21592394)
- [Testosterone co-treated with Calcitriol] results in decreased expression of SPC24 mRNA (PMID 21592394)
- [Testosterone co-treated with Calcitriol] results in decreased expression of SPC25 mRNA (PMID 21592394)
- [Testosterone co-treated with Calcitriol] results in decreased expression of SPDL1 mRNA (PMID 21592394)
- [Testosterone co-treated with Calcitriol] results in increased expression of SPECC1 mRNA (PMID 21592394)
- [Testosterone co-treated with Calcitriol] results in decreased expression of SPIN4 mRNA (PMID 21592394)
- [Calcitriol co-treated with Resveratrol] results in increased expression of SPP1 mRNA (PMID 16267019)
- [Testosterone co-treated with Calcitriol] results in increased expression of SPRING1 mRNA (PMID 21592394)
- [Testosterone co-treated with Calcitriol] results in increased expression of SRRM3 mRNA (PMID 21592394)
- [Testosterone co-treated with Calcitriol] results in decreased expression of SSX2 mRNA (PMID 21592394)
- [Testosterone co-treated with Calcitriol] results in decreased expression of SSX4 mRNA (PMID 21592394)
